C1y-C1z:*-C5x:C1a+C1z+C5x-C1a+C1z+C5x; C6a-C5x:O6a+*-*+C1z:C1b+O6a-C1x+O5x
KEGG reaction class RC03035 (atom-type changes at the reaction centre, the different atoms and the matched atoms)

Substrate-product pairs
* Bornane-2,6-dione / [(1S)-4-Hydroxy-2,2,3-trimethylcyclopent-3-enyl]acetate

Reactions
* Bornane-2,6-dione + H2O <=> [(1S)-4-Hydroxy-2,2,3-trimethylcyclopent-3-enyl]acetate (R10051)

Pathways
* Pinene, camphor and geraniol degradation (rn00907)

Orthologs
* 6-oxocamphor hydrolase [EC:3.7.1.18] (K20765)
